RPE (Homo sapiens): relations recorded in Comparative Toxicogenomics Database

RPE is affected by 2-methylcholine [PMID 21179406]; 4,4'-sulfonyldiphenol [PMID 31121516, 31601247]; Resveratrol [PMID 23557933]; acrolein [PMID 32845096]; all-trans-retinoic acid [PMID 21934132, 33167477]; aristolochic acid A [PMID 33212167]; bisphenol A [PMID 29275510]; bisphenol F [PMID 31121516]; cadmium dichloride [PMID 24527689]; cobalt dichloride [PMID 19376846]; dicrotophos [PMID 28302478]; doxorubicin [PMID 29803840]; hydrogen peroxide [PMID 18951874, 20044591]; ivermectin [PMID 32959892]; nickel atom [PMID 23195993]; ozone [PMID 32845096]; paracetamol [PMID 21420995]; quercetin [PMID 21632981]; sunitinib [PMID 31533062]; valproic acid [PMID 23179753].